Caption: Comparison networks between two separate MeSH term categories. Intersection between C14 and C17 networks (a) as well C15 and C20 networks (b) yield statistically significant overlap (p = 1E-28, p = 1E-12, respectively). KEGG pathways colored according to MeSH categorization. (see abbreviations in Fig. )
Paper: Pathway networks generated from human disease phenome. Ann G. Cirincione, et al. BMC Med Genomics. 2018;11(Suppl 3):75. PMC6156841, F7
Pathway figure: Comparison networks between two separate MeSH term categories
